High expression of the ppGalNAc-T13 gene enhances cancer metastasis by formation of trimeric Tn antigen
Trimeric Tn Antigen on Syndecan 1 Produced by ppGalNAc-T13 Enhances Cancer Metastasis via a Complex Formation with Integrin α5β1 and Matrix Metalloproteinase 9. Yasuyuki Matsumoto, et al. J Biol Chem. 2013 Aug 16;288(33):24264-24276. PMC3745370, F8

High expression of the ppGalNAc-T13 gene enhances cancer metastasis by formation of trimeric Tn antigen. The schematic illustrates that expression levels of GM1 decrease and that the ppGalNAc-T13 gene is up-regulated along with high metastasis, leading to the generation of trimeric Tn antigen on Sdc1 molecules. The trimeric Tn antigen on Sdc1 might enhance integrin α5β1 functions, resulting in increased adhesion to fibronectin via the FAK/paxillin pathway. Moreover, the trimeric Tn antigen on Sdc1 recruits MMP-9 to GEM/rafts, resulting in enhancement of cell invasion and metastatic potential. The structure of the trimeric Tn antigen on Sdc1 may provide a potential biomarker for the prediction of high metastasis and also a molecular target for the therapies of highly metastatic cancers.

Candidate Homo sapiens genes, from OCR of the figure and alias matching: TTN, SDC1, ITGA5, ITGB1
